# Acutumidine
KEGG compound C10565

Properties:
- Formula: C18H22ClNO6
- Exact mass: 383.1136
- Mol weight: 383.82

Cross-references:
- CAS: 18145-26-1
- PubChem: 12748
- ChEBI: 2452
- KNApSAcK: C00002310
- NIKKAJI: J14.490H
